Target: SH3GLB1
Organism: Homo sapiens
Identifier: Q9Y371
Protein name: Endophilin-B1

Regulation collected from pathway and interaction resources:
CDK5 (Cyclin-dependent kinase 5) acts on SH3GLB1 [REACH, dbPTM; PMID 28302665, 21499257]
UVRAG (UV radiation resistance-associated gene protein) activates SH3GLB1 [DOMINO, HINT, InnateDB, IntAct, SPIKE; PMID 17891140, 24056303]
SRC (Proto-oncogene tyrosine-protein kinase Src) activates SH3GLB1 [PhosphoSite, Wang, iPTMnet; PMID 18474606]
FOXP3 (Forkhead box protein P3) regulates transcription of SH3GLB1 [HTRIdb; PMID 20554955]
Phosphorylation at Tyr80 by SRC [PhosphoSite]
Phosphorylation at Thr145 by CDK5 [REACH, dbPTM; PMID 28302665, 21499257]
Binding partners, no direction known: ADAM15 [DOMINO, SPIKE; PMID 16374509]; ARFIP2 [HuRI, IntAct; PMID 32296183, 32814053]; C1D [HuRI, IntAct; PMID 32296183, 32814053]; COQ8A [HINT, HuRI, IntAct; PMID 25910212, 32296183, 32814053]; CUL2 [SPIKE; PMID 20562859]; GADD45A [InnateDB, Lit-BM-17; PMID 21988832]; HTATIP2 [HINT, HuRI, Lit-BM-17; PMID 21252234]; MAL2 [HuRI, IntAct; PMID 32296183, 32814053]; RIC8A [HuRI, IntAct; PMID 32296183, 32814053]; SH3GLB1 [HINT, HPRD, HuRI, IntAct, Lit-BM-17; PMID 11161816, 20562859, 30217970, 33086035, 23414517, 25416956, 32296183, 19805544]; SH3GLB2 [HINT, HPRD, HuRI, IntAct, Lit-BM-17; PMID 11161816, 20562859, 30217970, 33961781, 35271311, 23414517, 25416956, 27107012, 32296183, 32814053]; SYNGR3 [HuRI, IntAct; PMID 32296183, 32814053]; SYP [HuRI, IntAct; PMID 32296183, 32814053]; TFIP11 [HuRI, IntAct; PMID 25416956, 31515488, 32296183]; USP7 [SPIKE; PMID 20562859]; ZNF576 [HuRI, IntAct; PMID 25416956, 32296183]

Intercellular roles and location: intracellular